Pathway: L-methionine biosynthesis via de novo pathway
Organism: Bacillus cytotoxicus (strain DSM 22905 / CIP 110041 / 391-98 / NVH 391-98)

Class: Amino-acid biosynthesis

Sub-pathway: L-methionine from L-homocysteine (MetE route)
Step 1 of 1: 5-methyltetrahydropteroyltriglutamate--homocysteine methyltransferase, gene metE (Bcer98_2704), UniProt A7GS30, EC 2.1.1.14
  5-methyltetrahydropteroyltri-L-glutamate + L-homocysteine = tetrahydropteroyltri-L-glutamate + L-methionine [RHEA:21196]
  Cofactors: Zn(2+)
  Function: Catalyzes the transfer of a methyl group from 5-methyltetrahydrofolate to homocysteine resulting in methionine formation.
  Evidence for the pathway: by sequence model

Sub-pathway: O-acetyl-L-homoserine from L-homoserine
Step 1 of 1: Homoserine O-acetyltransferase, gene metAA (Bcer98_3924), UniProt A7GVF0, EC 2.3.1.31
  L-homoserine + acetyl-CoA = O-acetyl-L-homoserine + CoA [RHEA:13701]
  Location: Cytoplasm
  Function: Transfers an acetyl group from acetyl-CoA to L-homoserine, forming acetyl-L-homoserine.
  Evidence for the pathway: by sequence model
